Proposed model for effects of agonists and antagonists on PKC activity  that controls UGT activity
The Major Chemical-detoxifying System of UDP-glucuronosyltransferases  Requires Regulated Phosphorylation Supported by Protein Kinase  C. Nikhil K. Basu, et al. J Biol Chem. 2008 Aug 22;283(34):23048-23061. PMC2516997, F8

Proposed model for effects of agonists and antagonists on PKC activity that controls UGT activity. The PKC schematic illustrates two modes of regulation: 1) well-established upstream phosphoinositide-dependent kinase-1 and tyrosine kinase(s) phosphorylate conserved serine/threonine and tyrosines (, , , ), respectively, in the catalytic domain generating putative competent and active PKC, and 2) the allosteric long term mediator (PMA) or lipid-derived short term agonists, DAG and PS (), activate competent PKC via the regulatory domain () triggering attachment to specific cellular structures. Although the schematic suggests direct phosphorylation of ER-bound UGT by PKC based on parallel curcumin/calphostin-C inhibition of phosphoserine/radiolabeling with [33P]orthophosphate and UGT activity (), the fact that UGT1A7 acquired new substrate activity due to loss of serine 432 phosphorylation by PKCε translocation inhibitor peptide strongly suggests that PKCε directly phosphorylates UGT1A7 (). Curcumin or calphostin-C inhibits attachment of PKC to molecular structures (, , ) (). Further, cellular oxidants and ROS can activate PKC via disruption of oxygen-sensitive zinc-complexed cysteine thiols in the regulatory domain (, ) and/or via stimulation of tyrosine phosphorylation of PKC (). Consistent with PKC activation via H2O2-stimulated tyrosine phosphorylation, which is inhibited by herbimycin-A (, ), we observed inhibition of both constitutive and peroxide-stimulated UGT by both agents (). Inasmuch as cellular exposure to high concentrations of oxidized antioxidants, such as curcumin and nordihydroguaiaretic acid (), can disrupt critical cysteines in the catalytic domain (, , ), the inhibitory effects of 50 μm curcumin, but not 25 μm (not shown), on both PKC phosphorylation and UGT activity are consistent with curcumin antioxidant action. Low levels (1.0–10 μm) of antioxidant polyphenols can act chemopreventively to scavenge oxidants (). Potentially, UGTs with high Km values (≥10 μm) () and PKC isozymes with differential inhibitory sensitivities () to polyphenols enable the PKC-UGT signaling pathway to adapt to different conditions and remain functional to beneficial chemopreventive action.
